Target: CHMP7
Organism: Homo sapiens
Identifier: Q8WUX9
Protein name: Charged multivesicular body protein 7

Regulation collected from pathway and interaction resources:
CDK1 (Cyclin-dependent kinase 1) inhibits CHMP7 [PhosphoSite, REACH, SIGNOR; PMID 34286694]
E2F4 (Transcription factor E2F4) regulates transcription of CHMP7 [HTRIdb; PMID 17531812]
Phosphorylation at Ser3 by CDK1 [PhosphoSite, REACH; PMID 34286694]
Phosphorylation at Ser441 by CDK1 [PhosphoSite, REACH, SIGNOR; PMID 34286694]
Binding partners, no direction known: CHMP4B [KEGG, Lit-BM-17; PMID 16856878]; PAFAH1B3 [HPRD, SPIKE; PMID 16189514]

Intercellular roles and location: intracellular